punicate biosynthesis

Organisms with evidence: Trichosanthes kirilowii, Punica granatum
Source: PlantCyc 17.0

Steps:
1. a [glycerolipid]-linoleate + dioxygen + a ferrocytochrome b5 + H+ => a [glycerolipid]-punicate + a ferricytochrome b5 + H2O (EC 1.14.19.16; RXN-8412)
   enzyme: (11,14)-linoleoyl desaturase [Trichosanthes kirilowii], encoded by TkFac
   enzyme: (11,14)-linoleoyl desaturase [Punica granatum], encoded by PuFADX

Genes (2): TkFac, PuFADX

Identifier: PWY-5374
Pathway class: Conjugated Fatty Acid Biosynthesis
Expected taxonomic range: Magnoliopsida
References: PMID 12464604, 12354116

Summary:
Seed oils of a few plant species are enriched in conjugated fatty aids, fatty acids containing conjugated or non-methylene-interrupted double bonds. These conjugated double bonds are introduced by "conjugases", divergent forms of FAD2 (oleic acid desaturase). Conjugases modify an existing double bond to produce the conjugated double bonds with or without introducing a new double bond. They use fatty acids bound to phosphatidylcholine as substrates, as has been shown for FAD2 enzymes. Because conjugated double bonds have high rates of oxidation, seed oils rich in conjugated double bonds are used commercially as drying agents in paints and varnishes. Punicic acid (18:3Δ9cis,11trans,13cis) is a conjugated form of linolenic acid (18:3Δcis9,cis12,cis15). It accounts for 40% (w/w) and 80% of the total seed oil in Trichosanthes kirilowii and Punica granatum, respectively. Punicic acid is derived from linoleic acid (18:2Δcis9,cis12) by a fatty acid conjugase which converts a cis Δ12 double bond into a conjugated trans-cis double bond system.
